A mathematical model

78. NWASPArpFAT to NWASPArpFADPi: NWASPArpFAT_PM [PM] <=> NWASPArpFADPi_PM [PM]
   rate = ((Kf * NWASPArpFAT_PM) - (Kr * NWASPArpFADPi_PM))
   with Kf = 0.3 s-1, Kr = 0 s-1
   in PM
79. NWASPArpFADPi to NWASPArpFAD: NWASPArpFADPi_PM [PM] <=> NWASPArpFAD_PM [PM]
   rate = ((KfPiRelease * NWASPArpFADPi_PM) - (KrPiRelease * Pi * NWASPArpFAD_PM))
   in PM
80. NWASPGATAArpFAT to NWASPGATArpFADPi: NWASPGATArpFAT_PM [PM] <=> NWASPGATArpFADPi_PM [PM]
   rate = ((Kf * NWASPGATArpFAT_PM) - (Kr * NWASPGATArpFADPi_PM))
   with Kf = 0.3 s-1, Kr = 0 s-1
   in PM
81. NWASPGATArpFADPi to NWASPGATArpFAD: NWASPGATArpFADPi_PM [PM] <=> NWASPGATArpFAD_PM [PM]
   rate = ((KfPiRelease * NWASPGATArpFADPi_PM) - (KrPiRelease * Pi * NWASPGATArpFAD_PM))
   in PM
82. NWASP_GATProf: ActiveNWASP_PM [PM] + GATProf_Cyt [Cyt] <=> Prof_Cyt [Cyt] + NWASPGAT_PM [PM]
   rate = ((Kf * ((t > t1) && (t < t2)) * ActiveNWASP_PM * GATProf_Cyt) - (Kr * Prof_Cyt * NWASPGAT_PM))
   with Kr = 25.7 uM-1.s-1, Kf = 42.9 uM-1.s-1
   in PM
83. NWASPGAT_ArpFAT: NWASPGAT_PM [PM] + ArpFAT_Cyt [Cyt] <=> NWASPGATArpFAT_PM [PM]
   rate = (((Kf * NWASPGAT_PM) * ArpFAT_Cyt) - (Kr * NWASPGATArpFAT_PM))
   with Kf = 0.4 s-1.uM-1, Kr = 0.15 s-1
   in PM
84. CofFAD1 to CofFAD2: CofFAD1_Cyt [Cyt] + FAD_Cyt [Cyt] + Cof_Cyt [Cyt] <=> CofFAD2_Cyt [Cyt]
   rate = ((kf * CofFAD1_Cyt * (1.0 - exp( - (FAD_Cyt / N))) * Cof_Cyt) - (kr * CofFAD2_Cyt))
   with kr = 0.005 uM.s-1, kf = 0.075 uM.s-1
   in Cyt
85. GAProf_GATProf: GAProf_Cyt [Cyt] <=> GATProf_Cyt [Cyt]
   rate = ((Kf * GAProf_Cyt) - (Kr * GATProf_Cyt))
   with Kf = (kp * ATP) s-1, Kr = 0.3 s-1, kp = 3 uM-1.s-1, ATP = 10000 uM
   in Cyt
86. ActiveNGAFAT to ActiveNGAFADPi: ActiveNWASPGATArpFAT_PM [PM] <=> ActiveNWASPGATArpFADPi_PM [PM]
   rate = ((Kf * ActiveNWASPGATArpFAT_PM) - (Kr * ActiveNWASPGATArpFADPi_PM))
   with Kf = 0.3 s-1, Kr = 0 s-1
   in PM
87. Branch Formation on FAD BarbedTProf: ActiveNWASPGATArpFAD_PM [PM] + GATProf_Cyt [Cyt] <=> PointedTArpFAD_Cyt [Cyt] + ActiveNWASP_PM [PM] + ProfBT_Cyt [Cyt]
   rate = (KfGATPBarb * ActiveNWASPGATArpFAD_PM * GATProf_Cyt)
   in PM
88. NWASPGATArpFAT_Activation: NWASPGATArpFAT_PM [PM] <=> ActiveNWASPGATArpFAT_PM [PM]
   rate = ((Kf * NWASPGATArpFAT_PM) - (Kr * ActiveNWASPGATArpFAT_PM))
   with Kf = 0.15 s-1, Kr = 0 s-1
   in PM
89. GADPi to GADPiProf: GADPi_Cyt [Cyt] + Prof_Cyt [Cyt] <=> GADPiProf_Cyt [Cyt]
   rate = (((Kf * GADPi_Cyt) * Prof_Cyt) - (Kr * GADPiProf_Cyt))
   with Kf = 14 s-1.uM-1, Kr = 1.3 s-1
   in Cyt
90. BarbedDPi to CBarbedDPi: BarbedDPi_Cyt [Cyt] + Cap_Cyt [Cyt] <=> CBarbedDPi_Cyt [Cyt]
   rate = (((Kf * BarbedDPi_Cyt) * Cap_Cyt) - (Kr * CBarbedDPi_Cyt))
   with Kf = 10 s-1.uM-1, Kr = 0.01 s-1
   in Cyt
91. GAT to BarbedD: GAT_Cyt [Cyt] + BarbedD_Cyt [Cyt] <=> BarbedT_Cyt [Cyt] + FAD_Cyt [Cyt]
   modifiers: PointedD_Cyt [Cyt] (raises the rate), BarbedDPi_Cyt [Cyt] (raises the rate)
   rate = ((KfGATBarb * BarbedD_Cyt * GAT_Cyt) - ((1.0 - exp( - (FAD_Cyt / PointedD_Cyt))) * KrGATBarb * BarbedT_Cyt * BarbedD_Cyt / (BarbedD_Cyt + BarbedDPi_Cyt + BarbedT_Cyt)))
   in Cyt
92. BarbedDPi to BarbedD: BarbedDPi_Cyt [Cyt] <=> BarbedD_Cyt [Cyt]
   rate = ((KfPiRelease * BarbedDPi_Cyt) - (KrPiRelease * Pi * BarbedD_Cyt))
   in Cyt
93. GADPi to PointedDPi: GADPi_Cyt [Cyt] <=> FADPi_Cyt [Cyt]
   modifiers: PointedDPi_Cyt [Cyt], PointedD_Cyt [Cyt], PointedT_Cyt [Cyt]
   rate = ((KfGATPoint * PointedDPi_Cyt * GADPi_Cyt) - ((1.0 - exp( - (FADPi_Cyt / PointedDPi_Cyt))) * KrGATPoint * PointedDPi_Cyt * PointedDPi_Cyt / (PointedD_Cyt + PointedDPi_Cyt + PointedT_Cyt)))
   in Cyt
94. PDPiAFAT to PDAFAT: PointedDPiArpFAT_Cyt [Cyt] <=> PointedDArpFAT_Cyt [Cyt]
   rate = ((KfPiRelease * PointedDPiArpFAT_Cyt) - (KrPiRelease * Pi * PointedDArpFAT_Cyt))
   in Cyt
95. GAD to GADBThy: GAD_Cyt [Cyt] + BThy_Cyt [Cyt] <=> GADBThy_Cyt [Cyt]
   rate = (((Kf * GAD_Cyt) * BThy_Cyt) - (Kr * GADBThy_Cyt))
   with Kf = 1 s-1.uM-1, Kr = 100 s-1
   in Cyt
96. BarDPi PonD to FADPi FAD: BarbedDPi_Cyt [Cyt] + PointedD_Cyt [Cyt] <=> FADPi_Cyt [Cyt] + FAD_Cyt [Cyt]
   rate = (kf * (1.0 - BrF) * PointedD_Cyt * BarbedDPi_Cyt / L)
   with kf = 300 uM-1.s-1
   in Cyt
97. Branch Formation on FADPi BarbedDPi: ActiveNWASPGATArpFADPi_PM [PM] + GADPi_Cyt [Cyt] <=> PointedTArpFADPi_Cyt [Cyt] + ActiveNWASP_PM [PM] + BarbedDPi_Cyt [Cyt]
   rate = (KfGATBarb * ActiveNWASPGATArpFADPi_PM * GADPi_Cyt)
   in PM
98. PointedDPi to GADPi: PointedDPi_Cyt [Cyt] <=> GADPi_Cyt [Cyt]
   rate = (kf * PointedDPi_Cyt * exp( - L))
   with kf = 100 s-1
   in Cyt
99. PTArpFADPi to PTArpFAD: PointedTArpFADPi_Cyt [Cyt] <=> PointedTArpFAD_Cyt [Cyt]
   rate = ((KfPiRelease * PointedTArpFADPi_Cyt) - (KrPiRelease * PointedTArpFAD_Cyt * Pi))
   in Cyt
100. BarDPi PonT to FADPi FAT: BarbedDPi_Cyt [Cyt] + PointedT_Cyt [Cyt] <=> FAT_Cyt [Cyt] + FADPi_Cyt [Cyt]
   rate = (kf * (1.0 - BrF) * PointedT_Cyt * BarbedDPi_Cyt / L)
   with kf = 300 uM-1.s-1
   in Cyt
101. GAD to PointedDPi: GAD_Cyt [Cyt] + PointedDPi_Cyt [Cyt] <=> FADPi_Cyt [Cyt] + PointedD_Cyt [Cyt]
   modifier: PointedT_Cyt [Cyt] (raises the rate)
   rate = ((KfGADPoint * PointedDPi_Cyt * GAD_Cyt) - ((1.0 - exp( - (FADPi_Cyt / PointedDPi_Cyt))) * KrGADPoint * PointedD_Cyt * PointedDPi_Cyt / (PointedD_Cyt + PointedDPi_Cyt + PointedT_Cyt)))
   in Cyt
102. GAT to PointedD: PointedD_Cyt [Cyt] + GAT_Cyt [Cyt] <=> PointedT_Cyt [Cyt] + FAD_Cyt [Cyt]
   modifier: PointedDPi_Cyt [Cyt] (raises the rate)
   rate = ((KfGATPoint * PointedD_Cyt * GAT_Cyt) - ((1.0 - exp( - (FAD_Cyt / PointedD_Cyt))) * KrGATPoint * PointedT_Cyt * PointedD_Cyt / (PointedD_Cyt + PointedDPi_Cyt + PointedT_Cyt)))
   in Cyt
103. PTAFAT to PDPiAFAT: PointedTArpFAT_Cyt [Cyt] <=> PointedDPiArpFAT_Cyt [Cyt]
   rate = ((Kf * PointedTArpFAT_Cyt) - (Kr * PointedDPiArpFAT_Cyt))
   with Kf = 0.3 s-1, Kr = 0 s-1
   in Cyt
104. BarT PonDPi to FADPi FAT: BarbedT_Cyt [Cyt] + PointedDPi_Cyt [Cyt] <=> FADPi_Cyt [Cyt] + FAT_Cyt [Cyt]
   rate = (kf * (1.0 - BrF) * PointedDPi_Cyt * BarbedT_Cyt / L)
   with kf = 300 uM-1.s-1
   in Cyt
105. FADPi to CofFADPi: Cof_Cyt [Cyt] + FADPi_Cyt [Cyt] <=> CofFADPi_Cyt [Cyt]
   rate = (((Kf * Cof_Cyt) * FADPi_Cyt) - (Kr * CofFADPi_Cyt))
   with Kf = 1 s-1.uM-1, Kr = 20 s-1
   in Cyt
106. Cof FAD to CofFADcounter: Cof_Cyt [Cyt] + FAD_Cyt [Cyt] <=> CofFADcounter_Cyt [Cyt]
   modifier: CofFAD2_Cyt [Cyt]
   rate = ((kf * CofFAD2_Cyt * (1.0 - exp( - (FAD_Cyt / N))) * Cof_Cyt) - (kr * CofFADcounter_Cyt))
   with kr = 0.005 s-1, kf = 0.075 uM-1.s-1
   in Cyt
107. PDPiAFADPi to PDPiAFAD: PointedDPiArpFADPi_Cyt [Cyt] <=> PointedDPiArpFAD_Cyt [Cyt]
   rate = ((KfPiRelease * PointedDPiArpFADPi_Cyt) - (KrPiRelease * Pi * PointedDPiArpFAD_Cyt))
   in Cyt
108. FAT to FADPi: FAT_Cyt [Cyt] <=> FADPi_Cyt [Cyt]
   rate = ((Kf * FAT_Cyt) - (Kr * FADPi_Cyt))
   with Kf = 0.3 s-1, Kr = 0 s-1
   in Cyt
109. NWASPGATArp_FADPi: NWASPGATArp_PM [PM] + FADPi_Cyt [Cyt] <=> NWASPGATArpFADPi_PM [PM]
   rate = (((Kf * NWASPGATArp_PM) * FADPi_Cyt) - (Kr * NWASPGATArpFADPi_PM))
   with Kf = 0.00015 s-1.uM-1, Kr = 0.0002 s-1
   in PM
110. NWASPGATArp_FAT: NWASPGATArp_PM [PM] + FAT_Cyt [Cyt] <=> NWASPGATArpFAT_PM [PM]
   rate = (((Kf * NWASPGATArp_PM) * FAT_Cyt) - (Kr * NWASPGATArpFAT_PM))
   with Kf = 0.00015 s-1.uM-1, Kr = 0.0002 s-1
   in PM
111. GADPi to BarbedD: BarbedD_Cyt [Cyt] + GADPi_Cyt [Cyt] <=> BarbedDPi_Cyt [Cyt] + FAD_Cyt [Cyt]
   modifiers: PointedD_Cyt [Cyt] (raises the rate), BarbedT_Cyt [Cyt] (raises the rate)
   rate = ((KfGATBarb * BarbedD_Cyt * GADPi_Cyt) - ((1.0 - exp( - (FAD_Cyt / PointedD_Cyt))) * KrGATBarb * BarbedDPi_Cyt * BarbedD_Cyt / (BarbedD_Cyt + BarbedDPi_Cyt + BarbedT_Cyt)))
   in Cyt
112. PTArpFAT to PTArpFADPi: PointedTArpFAT_Cyt [Cyt] <=> PointedTArpFADPi_Cyt [Cyt]
   rate = ((Kf * PointedTArpFAT_Cyt) - (Kr * PointedTArpFADPi_Cyt))
   with Kf = 0.3 s-1, Kr = 0 s-1
   in Cyt
113. NWASP_ArpFAT: ArpFAT_Cyt [Cyt] + ActiveNWASP_PM [PM] <=> NWASPArpFAT_PM [PM]
   rate = ((Kf * ((t > t1) && (t < t2)) * ArpFAT_Cyt * ActiveNWASP_PM) - (Kr * NWASPArpFAT_PM))
   with Kr = 0.15 s-1, Kf = 0.8 uM-1.s-1
   in PM
114. Arp23 binds Active NWASP: ActiveNWASP_PM [PM] + Arp23_Cyt [Cyt] <=> NWASPArp_PM [PM]
   rate = ((Kf * ((t > t1) && (t < t2)) * ActiveNWASP_PM * Arp23_Cyt) - (Kr * NWASPArp_PM))
   with Kr = 0.74 s-1, Kf = 0.8 uM-1.s-1
   in PM
115. BarbedD to CBarbedD: BarbedD_Cyt [Cyt] + Cap_Cyt [Cyt] <=> CBarbedD_Cyt [Cyt]
   rate = (((Kf * BarbedD_Cyt) * Cap_Cyt) - (Kr * CBarbedD_Cyt))
   with Kf = 10 s-1.uM-1, Kr = 0.01 s-1
   in Cyt
116. ProfBT_dis: ProfBT_Cyt [Cyt] <=> Prof_Cyt [Cyt] + BarbedT_Cyt [Cyt]
   rate = ((Kf * ProfBT_Cyt) - ((Kr * Prof_Cyt) * BarbedT_Cyt))
   with Kf = 300 s-1, Kr = 15 s-1.uM-1
   in Cyt
117. NWASPGATArp_FAD: NWASPGATArp_PM [PM] + FAD_Cyt [Cyt] <=> NWASPGATArpFAD_PM [PM]
   rate = (((Kf * NWASPGATArp_PM) * FAD_Cyt) - (Kr * NWASPGATArpFAD_PM))
   with Kf = 0.00015 s-1.uM-1, Kr = 0.0002 s-1
   in PM
118. PointedDPi dissociate ArpFAT: PointedDPiArpFAT_Cyt [Cyt] <=> PointedDPi_Cyt [Cyt] + ArpFAT_Cyt [Cyt]
   rate = (KfBranchDisFAT * PointedDPiArpFAT_Cyt)
   in Cyt
119. Branch Formation on FAT BarbedDPi: ActiveNWASPGATArpFAT_PM [PM] + GADPi_Cyt [Cyt] <=> PointedTArpFAT_Cyt [Cyt] + ActiveNWASP_PM [PM] + BarbedDPi_Cyt [Cyt]
   rate = (KfGATBarb * ActiveNWASPGATArpFAT_PM * GADPi_Cyt)
   in PM
120. NWASPGAT_ArpFAD: NWASPGAT_PM [PM] + ArpFAD_Cyt [Cyt] <=> NWASPGATArpFAD_PM [PM]
   rate = (((Kf * NWASPGAT_PM) * ArpFAD_Cyt) - (Kr * NWASPGATArpFAD_PM))
   with Kf = 0.4 s-1.uM-1, Kr = 0.15 s-1
   in PM
121. NWASPGAT_ArpFADPi: NWASPGAT_PM [PM] + ArpFADPi_Cyt [Cyt] <=> NWASPGATArpFADPi_PM [PM]
   rate = (((Kf * NWASPGAT_PM) * ArpFADPi_Cyt) - (Kr * NWASPGATArpFADPi_PM))
   with Kf = 0.4 s-1.uM-1, Kr = 0.15 s-1
   in PM
122. GADPiProf to BarbedDPi: GADPiProf_Cyt [Cyt] + BarbedDPi_Cyt [Cyt] <=> FADPi_Cyt [Cyt] + ProfBDPi_Cyt [Cyt]
   modifiers: PointedDPi_Cyt [Cyt], BarbedD_Cyt [Cyt] (raises the rate), BarbedT_Cyt [Cyt] (raises the rate)
   rate = ((KfGATPBarb * BarbedDPi_Cyt * GADPiProf_Cyt) - ((1.0 - exp( - (FADPi_Cyt / PointedDPi_Cyt))) * KrGATPBarb * ProfBDPi_Cyt * BarbedDPi_Cyt / (BarbedD_Cyt + BarbedDPi_Cyt + BarbedT_Cyt)))
   in Cyt
123. NWASPArpFADPi_GATProf: GATProf_Cyt [Cyt] + NWASPArpFADPi_PM [PM] <=> Prof_Cyt [Cyt] + NWASPGATArpFADPi_PM [PM]
   rate = (((Kf * GATProf_Cyt) * NWASPArpFADPi_PM) - ((Kr * Prof_Cyt) * NWASPGATArpFADPi_PM))
   with Kf = 21.5 s-1.uM-1, Kr = 25.7 s-1.uM-1
   in PM
124. PointedDPi to PointedD: PointedDPi_Cyt [Cyt] <=> PointedD_Cyt [Cyt]
   rate = ((KfPiRelease * PointedDPi_Cyt) - (KrPiRelease * Pi * PointedD_Cyt))
   in Cyt
125. ProfBDPi_dis: ProfBDPi_Cyt [Cyt] <=> BarbedDPi_Cyt [Cyt] + Prof_Cyt [Cyt]
   rate = ((Kf * ProfBDPi_Cyt) - ((Kr * BarbedDPi_Cyt) * Prof_Cyt))
   with Kf = 300 s-1, Kr = 15 s-1.uM-1
   in Cyt
126. GA_GAD: GA_Cyt [Cyt] <=> GAD_Cyt [Cyt]
   rate = ((Kf * GA_Cyt) - (Kr * GAD_Cyt))
   with Kf = (kp * ADP) s-1, Kr = 0.071 s-1, kp = 0.9 uM-1.s-1, ADP = 2000 uM
   in Cyt
127. PointedD dissociate ArpFAT: PointedDArpFAT_Cyt [Cyt] <=> PointedD_Cyt [Cyt] + ArpFAT_Cyt [Cyt]
   rate = (KfBranchDisFAT * PointedDArpFAT_Cyt)
   in Cyt
128. GA_GAT: GA_Cyt [Cyt] <=> GAT_Cyt [Cyt]
   rate = ((Kf * GA_Cyt) - (Kr * GAT_Cyt))
   with Kf = (kp * ATP) s-1, Kr = 0.011 s-1, kp = 1.7 uM-1.s-1, ATP = 10000 uM
   in Cyt
129. PDPiAFADPi to PDAFADPi: PointedDPiArpFADPi_Cyt [Cyt] <=> PointedDArpFADPi_Cyt [Cyt]
   rate = ((KfPiRelease * PointedDPiArpFADPi_Cyt) - (KrPiRelease * Pi * PointedDArpFADPi_Cyt))
   in Cyt
130. GADPi to BarbedDPi: GADPi_Cyt [Cyt] <=> FADPi_Cyt [Cyt]
   modifiers: BarbedDPi_Cyt [Cyt], PointedDPi_Cyt [Cyt], BarbedD_Cyt [Cyt], BarbedT_Cyt [Cyt]
   rate = ((KfGATBarb * BarbedDPi_Cyt * GADPi_Cyt) - ((1.0 - exp( - (FADPi_Cyt / PointedDPi_Cyt))) * KrGATBarb * BarbedDPi_Cyt * BarbedDPi_Cyt / (BarbedD_Cyt + BarbedDPi_Cyt + BarbedT_Cyt)))
   in Cyt
131. GADPiProf to BarbedD: BarbedD_Cyt [Cyt] + GADPiProf_Cyt [Cyt] <=> FAD_Cyt [Cyt] + ProfBDPi_Cyt [Cyt]
   modifiers: PointedD_Cyt [Cyt] (raises the rate), BarbedDPi_Cyt [Cyt] (raises the rate), BarbedT_Cyt [Cyt] (raises the rate)
   rate = ((KfGATPBarb * BarbedD_Cyt * GADPiProf_Cyt) - ((1.0 - exp( - (FAD_Cyt / PointedD_Cyt))) * KrGATPBarb * ProfBDPi_Cyt * BarbedD_Cyt / (BarbedD_Cyt + BarbedDPi_Cyt + BarbedT_Cyt)))
   in Cyt
132. GAD to BarbedD: GAD_Cyt [Cyt] <=> FAD_Cyt [Cyt]
   modifiers: BarbedD_Cyt [Cyt], PointedD_Cyt [Cyt] (raises the rate), BarbedDPi_Cyt [Cyt] (raises the rate), BarbedT_Cyt [Cyt] (raises the rate)
   rate = ((KfGADBarb * BarbedD_Cyt * GAD_Cyt) - ((1.0 - exp( - (FAD_Cyt / PointedD_Cyt))) * KrGADBarb * BarbedD_Cyt * BarbedD_Cyt / (BarbedD_Cyt + BarbedDPi_Cyt + BarbedT_Cyt)))
   in Cyt
133. Branch Formation on FAT BarbedDPiProf: ActiveNWASPGATArpFAT_PM [PM] + GADPiProf_Cyt [Cyt] <=> PointedTArpFAT_Cyt [Cyt] + ActiveNWASP_PM [PM] + ProfBDPi_Cyt [Cyt]
   rate = (KfGATPBarb * ActiveNWASPGATArpFAT_PM * GADPiProf_Cyt)
   in PM
134. Branch Formation on FAT BarbedD: ActiveNWASPGATArpFAT_PM [PM] + GAD_Cyt [Cyt] <=> PointedTArpFAT_Cyt [Cyt] + ActiveNWASP_PM [PM] + BarbedD_Cyt [Cyt]
   rate = (KfGADBarb * ActiveNWASPGATArpFAT_PM * GAD_Cyt)
   in PM
135. Branch Formation on FADPi BarbedT: ActiveNWASPGATArpFADPi_PM [PM] + GAT_Cyt [Cyt] <=> PointedTArpFADPi_Cyt [Cyt] + ActiveNWASP_PM [PM] + BarbedT_Cyt [Cyt]
   rate = (KfGATBarb * ActiveNWASPGATArpFADPi_PM * GAT_Cyt)
   in PM
136. PointedT to GAT: PointedT_Cyt [Cyt] <=> GAT_Cyt [Cyt]
   rate = (kf * PointedT_Cyt * exp( - L))
   with kf = 100 s-1
   in Cyt
137. PDAFAT to PDAFADPi: PointedDArpFAT_Cyt [Cyt] <=> PointedDArpFADPi_Cyt [Cyt]
   rate = ((Kf * PointedDArpFAT_Cyt) - (Kr * PointedDArpFADPi_Cyt))
   with Kf = 0.3 s-1, Kr = 0 s-1
   in Cyt
138. GA_Prof: Prof_Cyt [Cyt] + GA_Cyt [Cyt] <=> GAProf_Cyt [Cyt]
   rate = (((Kf * Prof_Cyt) * GA_Cyt) - (Kr * GAProf_Cyt))
   with Kf = 10.8 s-1.uM-1, Kr = 0.7 s-1
   in Cyt
139. PointredD to GAD: PointedD_Cyt [Cyt] <=> GAD_Cyt [Cyt]
   rate = (kf * PointedD_Cyt * exp( - L))
   with kf = 100 s-1
   in Cyt
140. GADProf to BarbedDPi: BarbedDPi_Cyt [Cyt] + GADProf_Cyt [Cyt] <=> FADPi_Cyt [Cyt] + ProfBD_Cyt [Cyt]
   modifiers: PointedDPi_Cyt [Cyt] (raises the rate), BarbedD_Cyt [Cyt] (raises the rate), BarbedT_Cyt [Cyt] (raises the rate)
   rate = ((KfGADPBarb * BarbedDPi_Cyt * GADProf_Cyt) - ((1.0 - exp( - (FADPi_Cyt / PointedDPi_Cyt))) * KrGADPBarb * ProfBD_Cyt * BarbedDPi_Cyt / (BarbedD_Cyt + BarbedDPi_Cyt + BarbedT_Cyt)))
   in Cyt
141. GAT to GADPi: GAT_Cyt [Cyt] <=> GADPi_Cyt [Cyt]
   rate = ((Kf * GAT_Cyt) - (Kr * GADPi_Cyt))
   with Kf = 0 s-1, Kr = 0 s-1
   in Cyt
142. BarD PonDPi to FADPi FAD: PointedDPi_Cyt [Cyt] + BarbedD_Cyt [Cyt] <=> FADPi_Cyt [Cyt] + FAD_Cyt [Cyt]
   rate = (kf * (1.0 - BrF) * PointedDPi_Cyt * BarbedD_Cyt / L)
   with kf = 300 uM-1.s-1
   in Cyt
143. GAT to BarbedT: GAT_Cyt [Cyt] <=> FAT_Cyt [Cyt]
   modifiers: BarbedT_Cyt [Cyt] (raises the rate), PointedT_Cyt [Cyt] (raises the rate), BarbedD_Cyt [Cyt] (raises the rate), BarbedDPi_Cyt [Cyt] (raises the rate)
   rate = ((KfGATBarb * BarbedT_Cyt * GAT_Cyt) - ((1.0 - exp( - (FAT_Cyt / PointedT_Cyt))) * KrGATBarb * BarbedT_Cyt * BarbedT_Cyt / (BarbedD_Cyt + BarbedDPi_Cyt + BarbedT_Cyt)))
   in Cyt
144. Branch Formation on FADPi BarbedTProf: ActiveNWASPGATArpFADPi_PM [PM] + GATProf_Cyt [Cyt] <=> PointedTArpFADPi_Cyt [Cyt] + ActiveNWASP_PM [PM] + ProfBT_Cyt [Cyt]
   rate = (KfGATPBarb * ActiveNWASPGATArpFADPi_PM * GATProf_Cyt)
   in PM
145. CofFAD to Cof BarD PonD: CofFAD2_Cyt [Cyt] <=> BarbedD_Cyt [Cyt] + PointedD_Cyt [Cyt] + 2 Cof_Cyt [Cyt]
   rate = ((Kf * CofFAD2_Cyt) - (((Kr * BarbedD_Cyt) * PointedD_Cyt) * pow(Cof_Cyt,2.0)))
   with Kf = 0.012 s-1, Kr = 0 s-1.uM-3
   in Cyt
146. GATProf to BarbedD: GATProf_Cyt [Cyt] + BarbedD_Cyt [Cyt] <=> FAD_Cyt [Cyt] + ProfBT_Cyt [Cyt]
   modifiers: PointedD_Cyt [Cyt] (raises the rate), BarbedDPi_Cyt [Cyt] (raises the rate), BarbedT_Cyt [Cyt] (raises the rate)
   rate = ((KfGATPBarb * BarbedD_Cyt * GATProf_Cyt) - ((1.0 - exp( - (FAD_Cyt / PointedD_Cyt))) * KrGATPBarb * ProfBT_Cyt * BarbedD_Cyt / (BarbedD_Cyt + BarbedDPi_Cyt + BarbedT_Cyt)))
   in Cyt
147. NWASP_GAT: GAT_Cyt [Cyt] + ActiveNWASP_PM [PM] <=> NWASPGAT_PM [PM]
   rate = ((Kf * ((t > t1) && (t < t2)) * GAT_Cyt * ActiveNWASP_PM) - (Kr * NWASPGAT_PM))
   with Kr = 25.7 s-1, Kf = 42.9 uM-1.s-1
   in PM
148. GADPi to PointedD: GADPi_Cyt [Cyt] + PointedD_Cyt [Cyt] <=> FAD_Cyt [Cyt] + PointedDPi_Cyt [Cyt]
   modifier: PointedT_Cyt [Cyt] (raises the rate)
   rate = ((KfGATPoint * PointedD_Cyt * GADPi_Cyt) - ((1.0 - exp( - (FAD_Cyt / PointedD_Cyt))) * KrGATPoint * PointedDPi_Cyt * PointedD_Cyt / (PointedD_Cyt + PointedDPi_Cyt + PointedT_Cyt)))
   in Cyt
149. Branch Formation on FADPi BarbedD: ActiveNWASPGATArpFADPi_PM [PM] + GAD_Cyt [Cyt] <=> PointedTArpFADPi_Cyt [Cyt] + ActiveNWASP_PM [PM] + BarbedD_Cyt [Cyt]
   rate = (KfGADBarb * ActiveNWASPGATArpFADPi_PM * GAD_Cyt)
   in PM
150. Cof FAD to CofFAD: FAD_Cyt [Cyt] + Cof_Cyt [Cyt] <=> CofFAD1_Cyt [Cyt]
   rate = (((Kf * FAD_Cyt) * Cof_Cyt) - (Kr * CofFAD1_Cyt))
   with Kf = 0.0085 s-1.uM-1, Kr = 0.005 s-1
   in Cyt
151. ProfBDPi to ProfBD: ProfBDPi_Cyt [Cyt] <=> ProfBD_Cyt [Cyt]
   rate = ((KfPiRelease * ProfBDPi_Cyt) - (KrPiRelease * Pi * ProfBD_Cyt))
   in Cyt
152. CofFADPi to CofFAD1: CofFADPi_Cyt [Cyt] <=> CofFAD1_Cyt [Cyt]
   rate = ((kf * CofFADPi_Cyt) - (KrPiRelease * Pi * CofFAD1_Cyt))
   with kf = 0.04 s-1
   in Cyt
153. Branch Formation on FADPi BarbedDPiProf: ActiveNWASPGATArpFADPi_PM [PM] + GADPiProf_Cyt [Cyt] <=> PointedTArpFADPi_Cyt [Cyt] + ActiveNWASP_PM [PM] + ProfBDPi_Cyt [Cyt]
   rate = (KfGATPBarb * ActiveNWASPGATArpFADPi_PM * GADPiProf_Cyt)
   in PM
154.  BarbedT to GAT: BarbedT_Cyt [Cyt] <=> GAT_Cyt [Cyt]
   rate = (kf * BarbedT_Cyt * exp( - L))
   with kf = 100 s-1
   in Cyt
155. Branch Formation on FADPi BarbedDProf: ActiveNWASPGATArpFADPi_PM [PM] + GADProf_Cyt [Cyt] <=> PointedTArpFADPi_Cyt [Cyt] + ActiveNWASP_PM [PM] + ProfBD_Cyt [Cyt]
   rate = (KfGADPBarb * ActiveNWASPGATArpFADPi_PM * GADProf_Cyt)
   in PM

Parameters
t1 = 4 s; t2 = 34 s; Pi = 2000 uM; KfBranchDisFAT = 0.04 s-1; KfBranchDisFAD = 0.2 s-1; KfGATPoint = 1.3 uM-1.s-1; KrGATPoint = 0.8 s-1; KfGADPoint = 0.16; KrGADPoint = 0.3 uM-1.s-1; KfGATBarb = 10 uM-1.s-1; KrGATBarb = 1 s-1; KfGADBarb = 2.5 uM-1.s-1
KrGADBarb = 4.25 s-1; KfGATPBarb = 9 uM-1.s-1; KrGATPBarb = 5.5 s-1; KfGADPBarb = 1.26 uM-1.s-1; KrGADPBarb = 12.6 s-1; N = (PointedD_Cyt + PointedDPi_Cyt + PointedT_Cyt + PointedTArpFAT_Cyt + PointedTArpFADPi_Cyt + PointedTArpFAD_Cyt + PointedDPiArpFAT_Cyt + PointedDPiArpFADPi_Cyt + PointedDPiArpFAD_Cyt + PointedDArpFAT_Cyt + PointedDArpFADPi_Cyt + PointedDArpFAD_Cyt) uM; TF = (ArpFAT_Cyt + ArpFADPi_Cyt + ArpFAD_Cyt + FAT_Cyt + FAD_Cyt + FADPi_Cyt + CofFADPi_Cyt + CofFAD1_Cyt + (2.0 * CofFAD2_Cyt) + CofFADcounter_Cyt + (2.0 * (PointedT_Cyt + PointedDPi_Cyt + PointedD_Cyt)) + (3.0 * (PointedTArpFAT_Cyt + PointedTArpFADPi_Cyt + PointedTArpFAD_Cyt + PointedDPiArpFAT_Cyt + PointedDPiArpFADPi_Cyt + PointedDPiArpFAD_Cyt + PointedDArpFAT_Cyt + PointedDArpFADPi_Cyt + PointedDArpFAD_Cyt))) uM; L = (TF / N) 1; BrF = ((PointedTArpFAT_Cyt + PointedTArpFADPi_Cyt + PointedTArpFAD_Cyt + PointedDPiArpFAT_Cyt + PointedDPiArpFADPi_Cyt + PointedDPiArpFAD_Cyt + PointedDArpFAT_Cyt + PointedDArpFADPi_Cyt + PointedDArpFAD_Cyt) / N) 1; KfPiRelease = 0.0026 s-1; KrPiRelease = 5.2e-06 uM-1.s-1

This is Actin Dendritic Nucleation_Detailed Branching (Virtual Cell model).



cloned from 'Actin Dendritic Nucleation_Detailed Branching' owned by user JDitlev
cloned from 'Actin Dendritic Nucleation (Published)' owned by user les
Full Reaction Network for Actin Dendritic Nucleation (part 2 of 2)